UDP-glucose:anthocyanidin 3-O-D-glucosyltransferase
KEGG reaction R06535

## Equation
Cyanidin + UDP-glucose <=> Cyanidin 3-O-glucoside + UDP

## Compounds
UDP (C00015, C9H14N2O12P2)
UDP-glucose (C00029, C15H24N2O17P2)
Cyanidin (C05905, C15H11O6)
Cyanidin 3-O-glucoside (C08604, C21H21O11)

## Substrate-product pairs
UDP / UDP-glucose (RC00005)
Cyanidin / Cyanidin 3-O-glucoside (RC00171)

## Pathways
Anthocyanin biosynthesis (map00942)
Biosynthesis of secondary metabolites (map01110)

## Enzymes
anthocyanidin 3-O-glucosyltransferase (EC 2.4.1.115)

## Orthologs
anthocyanidin 3-O-glucosyltransferase (BZ1, K12930)

## Comment
anthocyanidin 3-O-glucosyltransferase

## Cross-references
RHEA: 60103
